Organism: Homo sapiens
Source: DIANA-TarBase

Experimentally supported targets (91):
AFF4, AP3D1, BCLAF1, CAMK2D, CASP3, CCR6, CDC27, CHD7, CPEB4, CRY2, CSNK2A2, CYP51A1, DHCR24, DHX40, DORIP1, ENC1, ERI1, FMR1, G3BP1, GET1, H2BC15, H2BC8, HADHB, HIF1A, IL1A,
ILRUN, INTS6L, IRF4, KBTBD2, KDM5B, KDSR, KIF5B, KYNU, LNPEP, LYRM2, MAP4K2, MED10, MFHAS1, MIDEAS, MIER1, MPHOSPH8, MSI2, MTDH, MTERF3, MTMR12, NCOA1, OTUD6B, OXR1, PANX1, PDLIM5,
PELO, PIAS1, PIGB, PLEK, POLH, PRRG4, RAB14, RAB5IF, RAC1, RBPJ, RC3H2, RTL6, RUFY2, SGTB, SLC16A7, SMUG1, SNRK, SNX12, SPCS3, SSX2IP, STARD3NL, TC2N, THOC2, TMEM35B, TNFAIP3,
TOP6BL, TRIM71, TTC9, UGDH, USP37, USP9X, WDR48, ZBTB39, ZC2HC1A, ZC3H12C, ZDHHC18, ZFP36L1, ZFYVE16, ZKSCAN2, ZNF217, ZNF652

microRNA: hsa-miR-1276
